A KEGG ortholog group

Functional classification:
* KEGG Orthology (KO) > Brite Hierarchies > Viral protein families > Viral proteins
* Viral proteins > dsDNA viruses > Human cytomegalovirus (Human herpesvirus 5)

The ortholog described above: Cytomegalovirus tripartite terminase subunit 1
KEGG ortholog K26103
Symbol: TRM1, UL56

References:
* Dolan A et al. Genetic content of wild-type human cytomegalovirus. J Gen Virol 85:1301-12 (2004) PMID:15105547
* Scholz B et al. Identification of the ATP-binding site in the terminase subunit pUL56 of human cytomegalovirus. Nucleic Acids Res 31:1426-33 (2003) PMID:12595550
